One subsystem of Imam2013 - Metabolic network in Rhodobacter sphaeroides (iRsp1140) (BioModels MODEL1304240000), a genome-scale metabolic model of Cereibacter sphaeroides: 14 reactions and 4 genes.

reaction | equation | compartment | EC | gene rule | PMID
L-Alanyl-Glycine dipeptidase | L-Alanyl-Glycine + H2O → Glycine + L-Alanine | cytosol | - | RSP_1982 or RSP_1379 or RSP_2899 | -
Glycyl-L-Aspartic Acid dipeptidase | Glycyl-L-Aspartic Acid + H2O → Glycine + L-Aspartate | cytosol | - | RSP_1982 or RSP_1379 or RSP_2899 | -
asparaginase/glutaminase/amidase | Succinamic Acid + H2O → Succinate + NH3 + H | cytosol | - | RSP_3949 | -
Met-Ala dipeptidase | Met-Ala + H2O → L-Methionine + L-Alanine | cytosol | - | RSP_1982 or RSP_1379 or RSP_2899 | -
Gly-Met dipeptidase | Gly-Met + H2O → Glycine + L-Methionine | cytosol | - | RSP_1982 or RSP_1379 or RSP_2899 | -
Gly-Glu dipeptidase | Gly-Glu + H2O → Glycine + L-Glutamate | cytosol | - | RSP_1982 or RSP_1379 or RSP_2899 | -
Gly-Gln dipeptidase | Gly-Gln + H2O → Glycine + L-Glutamine | cytosol | - | RSP_1982 or RSP_1379 or RSP_2899 | -
Gly-Asn dipeptidase | Gly-Asn + H2O → Glycine + L-Asparagine | cytosol | - | RSP_1982 or RSP_1379 or RSP_2899 | -
Ala-Thr dipeptidase | Ala-Thr + H2O → L-Alanine + L-Threonine | cytosol | - | RSP_1982 or RSP_1379 or RSP_2899 | -
Ala-Leu dipeptidase | Ala-Leu + H2O → L-Alanine + L-Leucine | cytosol | - | RSP_1982 or RSP_1379 or RSP_2899 | -
Ala-His dipeptidase | Ala-His + H2O → L-Alanine + L-Histidine | cytosol | - | RSP_1982 or RSP_1379 or RSP_2899 | -
Ala-Glu dipeptidase | Ala-Glu + H2O → L-Alanine + L-Glutamate | cytosol | - | RSP_1982 or RSP_1379 or RSP_2899 | -
Ala-Gln dipeptidase | Ala-Gln + H2O → L-Alanine + L-Glutamine | cytosol | - | RSP_1982 or RSP_1379 or RSP_2899 | -
Ala-Asp dipeptidase | Ala-Asp + H2O → L-Alanine + L-Aspartate | cytosol | - | RSP_1982 or RSP_1379 or RSP_2899 | -

Genes: RSP_1982, RSP_1379, RSP_2899, RSP_3949

Subsystem: Dipeptide metabolism